Lcn5 (MGI:MGI:1277241)
GO-CAM causal activity model. Organism: Mus musculus.

Annotated activities:
- Lcn5 acts causally upstream of or within retinoic acid metabolic process [PMID 10936050]
- Lcn5 has retinoid binding [PMID 11058762]
Other statements:
- Lcn5 (located in extracellular region) [PMID 11058762]